Complex: Cry1-Per2 complex
Species: Mus musculus
Database: CORUM
Description: CRY binds to a CLOCK:BMAL1:E-box in vitro, the CRY:PER heterodimer does not, suggesting that PER interferes with binding of CRY to the transactivator on DNA. In support of this conclusion, it was found that when PER was added to the CRY:CLOCK:BMAL1:E-box complex, CRY was removed from the complex.
Functions: circadian rhythm; nucleus
Cell line: skin fibroblasts
Purification: electrophoretic mobility shift assay
Reference: PMID 21613214

Subunits (2):
- Cry1 (cryptochrome circadian regulator 1): Cryptochrome-1
- Per2 (period circadian clock 2): Period circadian protein homolog 2
